A biochemical reaction

## Equation
NADPH + 2 Ferrileghemoglobin <=> NADP+ + 2 Ferroleghemoglobin + H+

## Compounds
  NADPH (C00005, C21H30N7O17P3)
  NADP+ (C00006, C21H29N7O17P3)
  H+ (C00080, H)
  Ferrileghemoglobin (C02683)
  Ferroleghemoglobin (C02685)

## Substrate-product pairs
  NADPH / NADP+ (RC00001)

This reaction is NADPH:ferrileghemoglobin oxidoreductase.
KEGG reaction R00109

## Enzymes
  leghemoglobin reductase (EC 1.6.2.6)

## Comment
  NADH (see R00101)

## Cross-references
  RHEA: 16160
